methyl (-)-jasmonate + H2O = jasmonate + methanol + H(+)
Rhea reaction RHEA:55372

Participants:
- methyl (-)-jasmonate [(−)-methyl jasmonate]: CHEBI:15929; formula C13H20O3, charge 0; SMILES CC/C=C\C[C@H]1C(=O)CC[C@@H]1CC(=O)OC
- H2O [water]: CHEBI:15377; formula H2O, charge 0; SMILES O
- jasmonate [jasmonate(1−)]: CHEBI:58431; formula C12H17O3, charge -1; SMILES CC/C=C\C[C@H]1C(=O)CC[C@@H]1CC(=O)[O-]
- methanol: CHEBI:17790; formula CH4O, charge 0; SMILES CO
- H(+) [hydron]: CHEBI:15378; formula H, charge 1; SMILES [H+]
Reaction SMILES (left to right): CC/C=C\C[C@H]1C(=O)CC[C@@H]1CC(=O)OC.[H]O[H]>>CC/C=C\C[C@H]1C(=O)CC[C@@H]1CC(=O)[O-].CO.[H+]
Status: approved, chemically balanced.
Gene Ontology function: GO:0080032 methyl jasmonate esterase activity
Cross-references: MetaCyc RXN-10767

Enzymes curated in Swiss-Prot (7 proteins, 2 organisms):
- Arabidopsis thaliana (Mouse-ear cress): MES9, Methylesterase 9 (O23171; physiological direction left-to-right; experimental; PMID:18467465); MES16, pFDCC methylesterase MES16 (O23512; physiological direction left-to-right; experimental; PMID:18467465); MES2, Methylesterase 2 (O80476; physiological direction left-to-right; experimental; PMID:18467465); MES3, Methylesterase 3 (O80477; physiological direction left-to-right; experimental; PMID:18467465); MES1, Methylesterase 1 (Q8S8S9; physiological direction left-to-right; experimental; PMID:18467465); MES10, Methylesterase 10 (Q8S9K8; physiological direction left-to-right; experimental; PMID:18467465)
- Vitis vinifera (Grape): MJE1, Methyl jasmonate esterase 1 (D7SSD8; physiological direction left-to-right; experimental; PMID:26934101)

Literature: PMID:18467465, PMID:26934101
